Compound: Dibenz[a,j]acridine
KEGG compound C19220

Properties:
  Formula: C21H13N
  Exact mass: 279.1048
  Mol weight: 279.33

Cross-references:
  CAS: 224-42-0
  PubChem: 124489892
  ChEBI: 82311
